EC 2.1.1.376: glycine betaine-corrinoid protein Co-methyltransferase (BRENDA)
Synonyms: DSY3156, GB methyltransferase, GB:corrinoid methyltransferase, glycine betaine methyltransferase, glycine betaine:corrinoid methyltransferase, MtgB, MV8460
MetaCyc pathways: glycine betaine degradation IV; methanogenesis from glycine betaine

Protein in Methanolobus vulcani: studied in [Creighbaum 2019]
Natural substrates and products in Methanolobus vulcani: glycine betaine + cob(I)alamin -> N,N-dimethylglycine + methyl-cob(III)alamin [Creighbaum 2019]; glycine betaine + [Co(I) glycine betaine-specific corrinoid protein MV8465] -> N,N-dimethylglycine + [methyl-Co(III) glycine betaine-specific corrinoid protein MV8465] [Creighbaum 2019]
Cloning in Methanolobus vulcani: expressed in Escherichia coli BL21(DE3) cells [Creighbaum 2019]
Purification in Methanolobus vulcani: HisTrap column chromatography [Creighbaum 2019]
Names used in Methanolobus vulcani: GB methyltransferase [Creighbaum 2019]; glycine betaine methyltransferase [Creighbaum 2019]; MtgB [Creighbaum 2019]; MV8460 [Creighbaum 2019]

Protein in Desulfitobacterium hafniense: mtgB (Q24SP7) [Ticak 2014]
Natural substrates and products in Desulfitobacterium hafniense: glycine betaine + a [Co(I) glycine betaine-specific corrinoid protein] -> N,N-dimethylglycine + a [methyl-Co(III) glycine betaine-specific corrinoid protein] [Ticak 2014]
Substrates and products in Desulfitobacterium hafniense: glycine betaine + cob(I)alamin -> N,N-dimethylglycine + methyl-cob(III)alamin [Ticak 2014]
KM in Desulfitobacterium hafniense: 1.96 mM for glycine betaine (at pH 6.5 and 37°C) [Ticak 2014]
Cloning in Desulfitobacterium hafniense: expressed in Escherichia coli BL21(DE3) cells [Ticak 2014]
Names used in Desulfitobacterium hafniense: DSY3156 [Ticak 2014]; GB:corrinoid methyltransferase [Ticak 2014]; glycine betaine:corrinoid methyltransferase [Ticak 2014]; MtgB [Ticak 2014]

Protein in Methanolobus vulcani B1: studied in [Creighbaum 2019]
Natural substrates and products in Methanolobus vulcani B1: glycine betaine + cob(I)alamin -> N,N-dimethylglycine + methyl-cob(III)alamin [Creighbaum 2019]; glycine betaine + [Co(I) glycine betaine-specific corrinoid protein MV8465] -> N,N-dimethylglycine + [methyl-Co(III) glycine betaine-specific corrinoid protein MV8465] [Creighbaum 2019]

Protein in Desulfitobacterium hafniense Y51: mtgB (Q24SP7) [Ticak 2014]
Natural substrates and products in Desulfitobacterium hafniense Y51: glycine betaine + a [Co(I) glycine betaine-specific corrinoid protein] -> N,N-dimethylglycine + a [methyl-Co(III) glycine betaine-specific corrinoid protein] [Ticak 2014]
Substrates and products in Desulfitobacterium hafniense Y51: glycine betaine + cob(I)alamin -> N,N-dimethylglycine + methyl-cob(III)alamin [Ticak 2014]

Natural substrates and products in Methanolobus vulcani B1d: glycine betaine + cob(I)alamin -> N,N-dimethylglycine + methyl-cob(III)alamin [Creighbaum 2019]; glycine betaine + [Co(I) glycine betaine-specific corrinoid protein MV8465] -> N,N-dimethylglycine + [methyl-Co(III) glycine betaine-specific corrinoid protein MV8465] [Creighbaum 2019]

References:
[Creighbaum 2019] Creighbaum, A.J.; Ticak, T.; Shinde, S.; Wang, X.; Ferguson, D.J. Examination of the glycine betaine-dependent methylotrophic methanogenesis pathway insights into anaerobic quaternary amine methylotrophy (2019), Front. Microbiol., 10, 2572 .
[Ticak 2014] Ticak, T.; Kountz, D.J.; Girosky, K.E.; Krzycki, J.A.; Ferguson, D.J. A nonpyrrolysine member of the widely distributed trimethylamine methyltransferase family is a glycine betaine methyltransferase (2014), Proc. Natl. Acad. Sci. USA, 111, E4668-E4676 .